One subsystem of Published model iMA945, a genome-scale metabolic model of an organism that the file does not name: 88 reactions.
The model file names no subsystems; reactions are grouped by the subsystem or pathway that their identifiers have in BiGG, VMH, KEGG or MetaCyc, so a group may be only a fragment of its pathway.

reaction | equation | compartment | EC | gene rule | PMID
aerobactin Fe-loading reaction (spontaneous) | arbtn + fe3 → arbtn-fe3 | extracellular | - | - | -
aerobactin reductase | 2 arbtn-fe3 + fadh2 → 2 arbtn + fad + 2 fe2 + 2 h | cytoplasm | - | - | -
aerobactin secretion (to periplasm) | arbtn [cytoplasm] + h [periplasm] → arbtn [periplasm] + h [cytoplasm] | several | - | - | -
iron (Fe+2) transport out via proton antiport (periplasm) | fe2 [cytoplasm] + h [periplasm] → fe2 [periplasm] + h [cytoplasm] | several | - | - | -
iron (II) transport via ABC system (periplasm) | atp [cytoplasm] + fe2 [periplasm] + h2o [cytoplasm] → adp [cytoplasm] + fe2 [cytoplasm] + h [cytoplasm] + pi [cytoplasm] | several | - | - | -
iron (II) transport in via proton symport (periplasm) | fe2 [periplasm] + h [periplasm] → fe2 [cytoplasm] + h [cytoplasm] | several | - | - | -
iron (+2) transport in via permease (no H+) | fe2 [periplasm] → fe2 [cytoplasm] | several | - | - | -
ferroxidase | 4 fe2 + 4 h + o2 → 4 fe3 + 2 h2o | periplasm | 1.16.3.1 | - | -
iron (III) transport via ABC system (periplasm to cytoplasm) | atp [cytoplasm] + fe3 [periplasm] + h2o [cytoplasm] → adp [cytoplasm] + fe3 [cytoplasm] + h [cytoplasm] + pi [cytoplasm] | several | 3.6.3.30 | - | -
aerobactin reductase | 2 arbtn-fe3 + fmnh2 → 2 arbtn + 2 fe2 + fmn + 2 h | cytoplasm | - | - | -
aerobactin reductase | 2 arbtn-fe3 + rbflvrd → 2 arbtn + 2 fe2 + 2 h + ribflv | cytoplasm | - | - | -
arsenate reductase | aso4 + 2 gthrd → aso3 + gthox + h2o | cytoplasm | 1.20.4.1 | - | -
calcium (Ca+2) transport out via proton antiport (periplasm) | ca2 [cytoplasm] + h [periplasm] → ca2 [periplasm] + h [cytoplasm] | several | - | - | -
calcium / sodium antiporter (1:1) | ca2 [cytoplasm] + na1 [periplasm] ⇌ ca2 [periplasm] + na1 [cytoplasm] | several | - | - | -
sodium proton antiporter (H:NA is 1.5) (periplasm) | 3 h [periplasm] + 2 na1 [cytoplasm] → 3 h [cytoplasm] + 2 na1 [periplasm] | several | - | - | -
sodium proton antiporter (H:NA is 2) (periplasm) | 2 h [periplasm] + na1 [cytoplasm] → 2 h [cytoplasm] + na1 [periplasm] | several | - | - | -
sodium transport out via proton antiport (cytoplasm to periplasm) | h [periplasm] + na1 [cytoplasm] → h [cytoplasm] + na1 [periplasm] | several | - | - | -
chloride transport out via proton antiport (2:1) (periplasm) | 2 cl [periplasm] + h [cytoplasm] → 2 cl [cytoplasm] + h [periplasm] | several | - | - | -
coprogen(Fe(III)) reductase | 2 cpgn + fadh2 → 2 cpgn-un + fad + 2 fe2 + 2 h | cytoplasm | - | - | -
coprogen unloaded secretion | cpgn-un [cytoplasm] + h [periplasm] → cpgn-un [periplasm] + h [cytoplasm] | several | - | - | -
coprogen unloaded secretion (extracellular) | cpgn-un [periplasm] + h [periplasm] → cpgn-un [extracellular] + h [cytoplasm] | several | - | - | -
coprogen Fe-loading reaction (spontaneaous) | cpgn-un + fe3 → cpgn | extracellular | - | - | -
coprogen(Fe(III)) reductase | 2 cpgn + fmnh2 → 2 cpgn-un + 2 fe2 + fmn + 2 h | cytoplasm | - | - | -
coprogen(Fe(III)) reductase | 2 cpgn + rbflvrd → 2 cpgn-un + 2 fe2 + 2 h + ribflv | cytoplasm | - | - | -
Cuprous Oxidase (Cu+1) | 4 cu + 4 h + o2 → 4 cu2 + 2 h2o | periplasm | 1.16.3 | - | -
copper transport in via permease (no H+) | cu2 [periplasm] → cu2 [cytoplasm] | several | - | - | -
ferric 2,3-dihydroxybenzoylserine transport via ABC system (periplasmInorganic Ion Transport and Metabolism | atp [cytoplasm] + fe3dhbzs [periplasm] + h2o [cytoplasm] → adp [cytoplasm] + fe3dhbzs [cytoplasm] + h [cytoplasm] + pi [cytoplasm] | several | - | - | -
release of Fe(III) from ferric 2,3-dihydroxybenzoylserine | fe3dhbzs → 23dhbzs + fe3 | cytoplasm | - | - | -
ferric-dicitrate transport via ABC system (periplasm) | atp [cytoplasm] + fe3hox [periplasm] + h2o [cytoplasm] → adp [cytoplasm] + fe3hox [cytoplasm] + h [cytoplasm] + pi [cytoplasm] | several | - | - | -
Fe(III)hydroxamate reductase | fadh2 + 2 fe3hox → fad + 2 fe2 + 2 fe3hox-un + 2 h | cytoplasm | - | - | -
Fe(III)hydroxamate unloaded secretion | fe3hox-un [cytoplasm] + h [periplasm] → fe3hox-un [periplasm] + h [cytoplasm] | several | - | - | -
Fe(III)hydroxamate unloaded secretion (extracellular) | fe3hox-un [periplasm] + h [periplasm] → fe3hox-un [extracellular] + h [cytoplasm] | several | - | - | -
Fe(III) hydroxamate Fe-loading reaction (spontaneaous) | fe3 + fe3hox-un → fe3hox | extracellular | - | - | -
Fe(III)hydroxamate reductase | 2 fe3hox + fmnh2 → 2 fe2 + 2 fe3hox-un + fmn + 2 h | cytoplasm | - | - | -
Fe(III)hydroxamate reductase | 2 fe3hox + rbflvrd → 2 fe2 + 2 fe3hox-un + 2 h + ribflv | cytoplasm | - | - | -
ferrichrome transport via ABC system (periplasm) | atp [cytoplasm] + fecrm [periplasm] + h2o [cytoplasm] → adp [cytoplasm] + fecrm [cytoplasm] + h [cytoplasm] + pi [cytoplasm] | several | 3.6.3.34 | - | -
Ferrichrome reductase | fadh2 + 2 fecrm → fad + 2 fe2 + 2 fecrm-un + 2 h | cytoplasm | - | - | -
ferrichrome (minus Fe) secretion (to periplasm) | fecrm-un [cytoplasm] + h [periplasm] → fecrm-un [periplasm] + h [cytoplasm] | several | - | - | -
ferrichrome (minus Fe) secretion (to extracellular) | fecrm-un [periplasm] + h [periplasm] → fecrm-un [extracellular] + h [cytoplasm] | several | - | - | -
ferrichrome Fe(III)-loading reaction (spontaneous) | fe3 + fecrm-un → fecrm | extracellular | - | - | -
Ferrichrome reductase | 2 fecrm + fmnh2 → 2 fe2 + 2 fecrm-un + fmn + 2 h | cytoplasm | - | - | -
Ferrichrome reductase | 2 fecrm + rbflvrd → 2 fe2 + 2 fecrm-un + 2 h + ribflv | cytoplasm | - | - | -
Fe-enterobactin transport via ABC system (periplasm) | atp [cytoplasm] + feenter [periplasm] + h2o [cytoplasm] → adp [cytoplasm] + feenter [cytoplasm] + h [cytoplasm] + pi [cytoplasm] | several | 3.6.3.34 | - | -
Enterochelin Esterase (Fe containing) | feenter + 3 h2o → 3 23dhbzs + fe3 + 3 h | cytoplasm | - | - | -
Fe-enterobactin reduction (Fe(III)-unloading) | fadh2 + 2 feenter → 2 enter + fad + 2 fe2 + 2 h | cytoplasm | - | - | -
Enterochelin Esterase | enter + 3 h2o → 3 23dhbzs + 3 h | cytoplasm | 3.1.1 | - | -
Fe-enterobactin reduction (Fe(III)-unloading) | 2 feenter + fmnh2 → 2 enter + 2 fe2 + fmn + 2 h | cytoplasm | - | - | -
Fe-enterobactin reduction (Fe(III)-unloading) | 2 feenter + rbflvrd → 2 enter + 2 fe2 + 2 h + ribflv | cytoplasm | - | - | -
enterochelin transport (secretion periplasm) | enter [periplasm] + h [periplasm] → enter [extracellular] + h [cytoplasm] | several | - | - | -
enterobactin Fe(III) binding (spontaneous) | enter + fe3 → feenter | extracellular | - | - | -
ferroxamine transport via ABC system (periplasm) | atp [cytoplasm] + feoxam [periplasm] + h2o [cytoplasm] → adp [cytoplasm] + feoxam [cytoplasm] + h [cytoplasm] + pi [cytoplasm] | several | - | - | -
ferroxamine reductase | fadh2 + 2 feoxam → fad + 2 fe2 + 2 feoxam-un + 2 h | cytoplasm | - | - | -
ferroxamine (minus Fe3) secretion (to periplasm) | feoxam-un [cytoplasm] + h [periplasm] → feoxam-un [periplasm] + h [cytoplasm] | several | - | - | -
ferroxamine (minus Fe3) secretion (to extracellular) | feoxam-un [periplasm] + h [periplasm] → feoxam-un [extracellular] + h [cytoplasm] | several | - | - | -
ferroxamine Fe3-loading reaction (spontaneous) | fe3 + feoxam-un → feoxam | extracellular | - | - | -
ferroxamine reductase | 2 feoxam + fmnh2 → 2 fe2 + 2 feoxam-un + fmn + 2 h | cytoplasm | - | - | -
ferroxamine reductase | 2 feoxam + rbflvrd → 2 fe2 + 2 feoxam-un + 2 h + ribflv | cytoplasm | - | - | -
Hydrogen sulfide oxidation | h2s + 2 o2 → 2 h + so4 | cytoplasm | - | - | -
mercury (Hg+2) transport out via proton antiport (periplasm) | h [periplasm] + hg2 [cytoplasm] → h [cytoplasm] + hg2 [periplasm] | several | - | - | -
magnesium (Mg+2) transport in/out via proton antiport (periplasm) | 2 h [cytoplasm] + mg2 [periplasm] ⇌ 2 h [periplasm] + mg2 [cytoplasm] | several | - | - | -
magnesium (+2) transport in via diffusion | mg2 [periplasm] → mg2 [cytoplasm] | several | - | - | -
molybdate transport via ABC system (periplasm) | atp [cytoplasm] + h2o [cytoplasm] + mobd [periplasm] → adp [cytoplasm] + h [cytoplasm] + mobd [cytoplasm] + pi [cytoplasm] | several | 3.6.3.29 | - | -
nitrious oxide transport (diffusion) | n2o [periplasm] ⇌ n2o [cytoplasm] | several | - | - | -
ammonia reversible transport (periplasm) | nh4 [periplasm] ⇌ nh4 [cytoplasm] | several | - | - | -
NO transport (diffusion) | no [periplasm] ⇌ no [cytoplasm] | several | - | - | -
o2 transport via diffusion (periplasm) | o2 [periplasm] ⇌ o2 [cytoplasm] | several | - | - | -
phosphate reversible transport via symport (periplasm) | h [periplasm] + pi [periplasm] ⇌ h [cytoplasm] + pi [cytoplasm] | several | - | - | -
phosphate transport via ABC system (uptake, periplasm) | atp [cytoplasm] + h2o [cytoplasm] + pi [periplasm] → adp [cytoplasm] + h [cytoplasm] + 2 pi [cytoplasm] | several | 3.6.3.27 | - | -
SO2 transport via diffusion (periplasm) | so2 [periplasm] ⇌ so2 [cytoplasm] | several | - | - | -
sulfate transport via ABC system (periplasm) | atp [cytoplasm] + h2o [cytoplasm] + so4 [periplasm] → adp [cytoplasm] + h [cytoplasm] + pi [cytoplasm] + so4 [cytoplasm] | several | 3.6.3.25 | - | -
thiosulfate transport via ABC system (periplasm) | atp [cytoplasm] + h2o [cytoplasm] + tsul [periplasm] → adp [cytoplasm] + h [cytoplasm] + pi [cytoplasm] + tsul [cytoplasm] | several | 3.6.3.25 | - | -
tungstate transport via ABC system (periplasm) | atp [cytoplasm] + h2o [cytoplasm] + tungs [periplasm] → adp [cytoplasm] + h [cytoplasm] + pi [cytoplasm] + tungs [cytoplasm] | several | 3.6.3.55 | - | -
cadmium (Cd+2) transport out via proton antiport (periplasm) | cd2 [cytoplasm] + h [periplasm] → cd2 [periplasm] + h [cytoplasm] | several | - | - | -
cadmium (+2) transport in via permease (no H+) | cd2 [periplasm] → cd2 [cytoplasm] | several | - | - | -
cobalt (Co+2) transport out via proton antiport (periplasm) | cobalt2 [cytoplasm] + h [periplasm] → cobalt2 [periplasm] + h [cytoplasm] | several | - | - | -
cobalt transport in via permease (no H+) | cobalt2 [periplasm] → cobalt2 [cytoplasm] | several | - | - | -
Potassium ABC transporter (periplasm) | atp [cytoplasm] + h2o [cytoplasm] + k [periplasm] → adp [cytoplasm] + h [cytoplasm] + k [cytoplasm] + pi [cytoplasm] | several | 3.6.3.10, 3.6.3.12 | - | -
potassium transport out via proton antiport (periplasm) | h [periplasm] + k [cytoplasm] → h [cytoplasm] + k [periplasm] | several | - | - | -
potassium transport in via proton symport (periplasm) | h [periplasm] + k [periplasm] → h [cytoplasm] + k [cytoplasm] | several | - | - | -
manganese (Mn+2) transport out via proton antiport (periplasm) | h [periplasm] + mn2 [cytoplasm] → h [cytoplasm] + mn2 [periplasm] | several | - | - | -
manganese transport in via permease (no H+) | mn2 [periplasm] → mn2 [cytoplasm] | several | - | - | -
nickle (Ni+2) transport out via proton antiport (periplasm) | h [periplasm] + ni2 [cytoplasm] → h [cytoplasm] + ni2 [periplasm] | several | - | - | -
nickel (+2) transport in via permease (no H+) | ni2 [periplasm] → ni2 [cytoplasm] | several | - | - | -
nitrite transport in via proton symport, reversible (periplasm) | h [periplasm] + no2 [periplasm] ⇌ h [cytoplasm] + no2 [cytoplasm] | several | - | - | -
nitrate transport in via nitrite antiport (periplasm) | no2 [cytoplasm] + no3 [periplasm] → no2 [periplasm] + no3 [cytoplasm] | several | - | - | -
zinc (Zn+2) transport out via proton antiport (periplasm) | h [periplasm] + zn2 [cytoplasm] → h [cytoplasm] + zn2 [periplasm] | several | - | - | -
zinc transport in via permease (no H+) | zn2 [periplasm] → zn2 [cytoplasm] | several | - | - | -
zinc (Zn+2) transport via ABC system (periplasm) | atp [cytoplasm] + h2o [cytoplasm] + zn2 [periplasm] → adp [cytoplasm] + h [cytoplasm] + pi [cytoplasm] + zn2 [cytoplasm] | several | 3.6.3.5 | - | -

Subsystem: Inorganic Ion Transport and Metabolism